# NPAS2 (neuronal PAS domain protein 2)

Organism: Homo sapiens
Source: CollecTRI2
Regulator class: DNA-binding transcription factor
Content: signed links from curated resources and from text mining of abstracts (ExTRI2); counts in brackets are statements of an increase or a decrease

Activated targets (32):
- ADCY1 (adenylate cyclase 1): ExTRI2 (2 up, 0 down); PMID 24048828
- ALDOA (aldolase, fructose-bisphosphate A): ExTRI2; PMID 31765736
- ANK1 (ankyrin 1): ExTRI2; PMID 22960268
- BAX (BCL2 associated X, apoptosis regulator): ExTRI2; PMID 30536616
- BCL2 (BCL2 apoptosis regulator): ExTRI2; PMID 30536616
- CDC25A (cell division cycle 25A): ExTRI2 (5 up, 0 down); PMID 30536616, 28333141
- CHI3L1 (chitinase 3 like 1): ExTRI2; PMID 33328329
- CLOCK (clock circadian regulator): ExTRI2 (4 up, 0 down); PMID 11439184, 30097595, 14645221, 22039518, 23131081, 17417633, 26895328, 37173345 and 1 more
- CRY1 (cryptochrome circadian regulator 1): ExTRI2, TRRUST, DoRothEA_A (4 up, 0 down); PMID 17660446, 30097595, 11441147, 24099911
- CRY2 (cryptochrome circadian regulator 2): ExTRI2, TRRUST, DoRothEA_A (3 up, 0 down); PMID 17660446, 30097595, 24099911
- CX3CL1 (C-X3-C motif chemokine ligand 1): ExTRI2; PMID 34460437
- CYP1A2 (cytochrome P450 family 1 subfamily A member 2): ExTRI2 (4 up, 0 down); PMID 36379250
- CYP3A4 (cytochrome P450 family 3 subfamily A member 4): ExTRI2; PMID 31284022
- DBP (D-box binding PAR bZIP transcription factor): ExTRI2 (2 up, 0 down); PMID 30210560, 22960268
- EFNA3 (ephrin A3): ExTRI2; PMID 37551686
- EFNB2 (ephrin B2): ExTRI2; PMID 37551686
- ENO2 (enolase 2): ExTRI2; PMID 31765736
- EPHA4 (EPH receptor A4): ExTRI2; PMID 37551686
- GABRA1 (gamma-aminobutyric acid type A receptor subunit alpha1): ExTRI2; PMID 29163035
- GPI (glucose-6-phosphate isomerase): ExTRI2; PMID 31765736
- HES1 (hes family bHLH transcription factor 1): ExTRI2 (5 up, 0 down); PMID 37406788, 31778954
- HIF1A (hypoxia inducible factor 1 subunit alpha): ExTRI2; PMID 36978001, 31765736
- HK2 (hexokinase 2): ExTRI2; PMID 31765736
- MICALL2 (MICAL like 2): ExTRI2; PMID 37690696
- NLGN1 (neuroligin 1): ExTRI2; PMID 29671709
- NR1D1 (nuclear receptor subfamily 1 group D member 1): ExTRI2 (2 up, 0 down); PMID 30097595, 22960268
- PER2 (period circadian regulator 2): ExTRI2, TRRUST, GEREDB, DoRothEA_A (8 up, 0 down); PMID 17660446, 16636276, 11441147, 26257703, 30097595, 24099911, 22039518
- PER3 (period circadian regulator 3): ExTRI2; PMID 30210560
- PKM (pyruvate kinase M1/2): ExTRI2; PMID 31765736
- SLC16A3 (solute carrier family 16 member 3): ExTRI2; PMID 31765736
- SLC1A3 (solute carrier family 1 member 3): ExTRI2; PMID 19829696
- SLC2A1 (solute carrier family 2 member 1): ExTRI2; PMID 31765736

Repressed targets (4):
- BMAL1 (basic helix-loop-helix ARNT like 1): ExTRI2; PMID 11441147
- FOSB (FosB proto-oncogene, AP-1 transcription factor subunit): ExTRI2 (0 up, 2 down); PMID 33268545
- PPARGC1A (PPARG coactivator 1 alpha): ExTRI2 (0 up, 2 down); PMID 31765736, 24067359
- TTL (tubulin tyrosine ligase): ExTRI2; PMID 22080784

Targets with no sign in the literature, given a positive sign by the database's default rules (7):
- AANAT (aralkylamine N-acetyltransferase): ExTRI2; PMID 15994025
- PER1 (period circadian regulator 1): TRRUST, GEREDB, DoRothEA_A; PMID 17660446
- MAOA (monoamine oxidase A): ExTRI2, GEREDB; PMID 18439826, 19704445
- NR0B2 (nuclear receptor subfamily 0 group B member 2): ExTRI2; PMID 25212631
- DRD3 (dopamine receptor D3): ExTRI2; PMID 25444159
- REN (renin): ExTRI2; PMID 19457610
- ALAS1 (5'-aminolevulinate synthase 1): ExTRI2; PMID 15269772
